Organism: Mus musculus

Ligands in cell-cell communication lists:
1. Ncam1 (Neural cell adhesion molecule 1): listed by Cain 2020, LIANA mouse consensus, Skelly 2018
2. Calm1 (Calmodulin-1): listed by Cain 2020, OmniPath ligrecextra; PMID 32196115, 10893241
3. A0A494BBH5: listed by OmniPath ligrecextra; PMID 32196115
4. A3KGU7: listed by OmniPath ligrecextra; PMID 32196115
5. E9QB01: listed by OmniPath ligrecextra; PMID 32196115
6. Gas1 (Growth arrest-specific protein 1): listed by ConnectomeDB2025; inferred from the human pair; PMID 36178190
7. Ptprf (Receptor-type tyrosine-protein phosphatase F): listed by NicheNet v1; predicted
8. Ptprm (Receptor-type tyrosine-protein phosphatase mu): listed by NicheNet v1; predicted
9. Sptan1 (Spectrin alpha chain, non-erythrocytic 1): listed by LIANA mouse consensus
10. Sptbn2: listed by LIANA mouse consensus

Receptor: Ptpra
Protein name: Receptor-type tyrosine-protein phosphatase alpha